Il2ra (MGI:MGI:96549)
GO-CAM causal activity model. Organism: Mus musculus.

Annotated activities:
- Il2ra has interleukin-2 binding [PMID 8262055]
- Il2ra has interleukin-2 binding; input Il2 [PMID 8262055]
- Il2ra has interleukin-2 receptor activity; occurs in T cell [PMID 7584142]
- Il2ra acts causally upstream of or within negative regulation of lymphocyte proliferation [PMID 16227984]
- Il2ra acts causally upstream of or within negative regulation of T cell proliferation [PMID 12702495]
- Il2ra acts causally upstream of or within Notch signaling pathway [PMID 21508411]
- Il2ra acts causally upstream of or within activation-induced cell death of T cells (occurs in T cell) [PMID 7584142]
- Il2ra acts causally upstream of or within T cell homeostasis [PMID 12702495]
- Il2ra acts causally upstream of or within negative regulation of inflammatory response [PMID 12702495]
- Il2ra acts causally upstream of or within positive regulation of activated T cell proliferation [PMID 7584142]
- Il2ra acts causally upstream of or within regulation of T cell homeostatic proliferation [PMID 16227984]
- Il2ra has protein binding; input Ecm1 [PMID 21217760]
Other statements:
- Il2ra (located in external side of plasma membrane (part of CD4-positive, alpha-beta T cell)) [PMID 12867038]
- Il2ra (located in external side of plasma membrane (part of T cell)) [PMID 15368291]
- Il2ra (located in external side of plasma membrane (part of T cell; part of spleen)) [PMID 19008373]
- Il2ra (located in external side of plasma membrane (part of bone marrow; part of B cell)) [PMID 7477352]
- Il2ra (located in external side of plasma membrane (part of femur; part of B cell)) [PMID 15909309]
- Il2ra (located in external side of plasma membrane (part of fibroblast)) [PMID 8262055]
- Il2ra (located in external side of plasma membrane (part of gamma-delta T cell)) [PMID 18641307]
- Il2ra (located in external side of plasma membrane (part of thymocyte)) [PMID 18958875]
- Il2ra (located in external side of plasma membrane) [PMID 21460847]